Pathway figure: Model of HIM-6 in C
Paper: Bloom Syndrome Helicase in meiosis: Pro-crossover functions of an anti-crossover protein. Talia Hatkevich, et al. Bioessays. ;39(9):10.1002/bies.201700073. PMC5577929, F6
Text mining of the figure suggests these Caenorhabditis elegans genes: xpf-1, slx-1, mus-81, him-6

Caption: Model of HIM-6 in C. elegans meiotic recombination. A: HIM-6 can disassemble D-loops to regenerate 3′ resected end intermediates. If the D-loop underwent synthesis, HIM-6 can unwind the intermediate to generate a noncrossover via SDSA. B: Crossover-designated intermediates are resolved into crossovers through one of two parallel pathways: the HIM-6–XPF-1 pathway and the MUS-81–SLX‐1 pathway. C: Speculative mechanism of HIM-6 facilitating biased resolution of recombination intermediates: Two HIM-6 molecules unwind an unstable ligated intermediate, forming a structure available for a dimer of XPF-1 to cut and resolve into a crossover.
